Single-walled carbon nanotubes hitchhike on Ly-6Chi monocytes for photoacoustic image-guided photothermal shock therapy of metabolic inflammation
Single-walled carbon nanotubes hitchhike on Ly-6Chi monocytes for photoacoustic image-guided photothermal shock therapy of metabolic inflammation. Ruixi Peng, et al. Chem Sci. 2025 Aug 18;16(36). PMC12378547, F1

Schematic illustration depicting the accumulation of SWNTs in lesional macrophages and the mechanism by which PTST alleviates inflammation. Metaflammation may occur throughout the body, including the vasculature, heart, kidney, brain, pancreatic islet, skeletal muscle and liver. For targeting inflamed tissues, SWNTs are injected via the tail vein, and they are rapidly and specifically taken up by Ly-6Chi monocytes in the blood. The Ly-6Chi monocytes then carry SWNTs to the lesional sites and differentiate into macrophages. PA imaging is used to identify the location of SWNT accumulation. At physiological temperature (37 °C), NF-κB and JNK inflammatory pathways of lesional macrophages are abnormally and constantly activated, leading to the continuous secretion of pro-inflammatory factors (IL-6, IL-1β and TNF-α) and the development of chronic inflammation. After 808 nm laser irradiation, the temperature of lesional macrophages increases to around 42 °C, causing the upregulation of HSP70 in lesional macrophages. HSP70 protects IKBα from degradation, inhibits the phosphorylation of P65 and JNK and thereby suppresses the activation of NF-κB and JNK signal pathways

Candidate Homo sapiens genes, from OCR of the figure and alias matching: NFKBIA, RELA, SYT1, GORASP1, WNK1, CD40, ARHGEF7, ASCC1, H3P40, NOC2L, TNFSF14, MAPK8, MAPK9, MAPK10, IL1A, IL1B, IL6, TNF, HSPA1A, HSPA4, S100A10
